Pathway: L-threonine biosynthesis
Organism: Brucella abortus biovar 1 (strain 9-941)

Class: Amino-acid biosynthesis

Sub-pathway: L-threonine from L-aspartate
Step 4 of 5: Homoserine kinase, gene thrB (BruAb1_0498), UniProt Q57EP5, EC 2.7.1.39
  L-homoserine + ATP = O-phospho-L-homoserine + ADP + H(+) [RHEA:13985]
  Evidence for the pathway: by sequence model
